Pathway figure: EDA signaling pathway
Paper: Exome sequencing enables diagnosis of X-linked hypohidrotic ectodermal dysplasia in patient with eosinophilic esophagitis and severe atopy. Bhavi P. Modi, et al. Allergy Asthma Clin Immunol. 2021;17:9. PMC7809757, F1
Candidate Homo sapiens genes, from OCR of the figure and alias matching: EDAR, AR, EDARADD, TRAF6, TAB2

Caption: EDA signaling pathway. The trimeric EDA ligand binds to the trimeric EDAR receptor and recruits the adaptor EDARADD, which then forms a complex with TRAF6, TAB2 and TAK1. This results in activation of the IKK complex via TAK1. The activated IKK complex (NEMO, IKK1 and IKK2) ubiquitinates IκB, thereby releasing NF-κB, which can translocates into the nucleus to activate transcription of target genes. The pathway represents protein names and symbols. The HGNC gene symbols are as follows: EDA (EDA-A1), EDAR (EDAR), EDARADD (EDARADD), TRAF6 (TRAF6), MAP3K7 (TAK1), TAB2 (TAB2), CHUK (IKK1), IKBKB (IKK2), IKBKG (NEMO), NFKB1A (IκB), NFKB1 (NF-κB). The different ED types caused by variants in different genes in the EDA signaling pathway are described in red text on the right. Figure []adapted from Sadier et al.
